MNXR105964: Amino Acid-Polyamine-Organocation (APC)

Reaction: L-histidine (MNXM1107769) [side 1] + L-isoleucine (MNXM728337) [side 2] = L-histidine (MNXM1107769) [side 2] + L-isoleucine (MNXM728337) [side 1]
Mass and charge balanced. Transport between compartments.
Compounds:
- L-histidine (MNXM1107769; chebi:57595), C6H9N3O2, charge 0, SMILES [NH3+][C@@H](CC1=CNC=N1)C(=O)[O-]
- L-isoleucine (MNXM728337; chebi:58045), C6H13NO2, charge 0, SMILES CC[C@H](C)[C@H]([NH3+])C(=O)[O-]
EC numbers: 2.A.3.8.15

The same reaction in each source database:
- BiGG r2055 (Amino Acid-Polyamine-Organocation (APC)): L-Histidine [cytosol] + L-Isoleucine [extracellular] = L-Isoleucine [cytosol] + L-Histidine [extracellular]
- VMH r2055: L-histidine [extracellular] + L-isoleucine [cytosol] => L-histidine [cytosol] + L-isoleucine [extracellular]
